Type: synthetic organic

Targets:
- colony stimulating factor 1 receptor [CSF1R] (inhibitor, inhibition; pIC50 9.9; human)
- MET proto-oncogene, receptor tyrosine kinase [MET] (inhibitor, inhibition; pIC50 9.1; human)
- SRC proto-oncogene, non-receptor tyrosine kinase [SRC] (inhibitor, inhibition; pIC50 9.9; human)

Ligand: elzovantinib